Candidate Homo sapiens genes, from OCR of the figure and alias matching: FADD, CASP8, RIPK1, PELI1, RIPK3, MLKL, MTOR, ULK1, GSDMD, NLRP3, BAX, CASP3, CASP9

Caption: c-FLIP is a crucial regulator of both apoptotic and non-apoptotic programmed cell death. Necroptosis (yellow square). It is a caspase-independent pathway triggered by activation of members of the TNF receptor family (TNFRs), pattern recognition receptors (PRRs), and viral sensors. These receptor systems recruit proteins that activate receptor-interacting protein kinase 3 (RIPK3) and mixed lineage kinase domain-like protein (MLKL). Phosphorylated MLKL oligomerizes to form the necrosome. These MLKL oligomers then translocate to phosphatidylinositol phosphate (PIP)-rich domains in the plasma membrane, where they form large pores. The complex, defined as a ripoptosome, which includes receptor-interacting serine/threonine-protein kinase 1 (RIPK1), FADD, caspase-8, and c-FLIP, is considered a central inducer of necroptosis. High c-FLIPL levels inhibit ripoptosome formation, while c-FLIPS can promote necroptosis. Indeed, the protease-like domain of c-FLIPL is essential for the activity of the caspase-8/c-FLIPL heterodimer in blocking necroptosis. The caspase-8/c-FLIPL heterodimer can cleave RIPK1, thereby inducing a blockade of necroptosis. Autophagy (Green square). mTOR inhibition and AMPK activation induce formation of the ULK1 complex, followed by autophagosome assembly, which depends on Beclin-1 (BCL1), VPS34, LC3, and ATG proteins. c-FLIP can modulate autophagy and prevent cell death by interfering with ATG3-dependent LC3 interaction and processing, thus blocking autophagosome generation. Moreover, c-FLIPL can interact with Beclin-1, inhibiting its ubiquitination and proteasomal degradation, which is crucial for autophagosome nucleation. Ferroptosis (Turquoise square). Several stress signals, including ionizing radiation, hypoxia, and thermal fluctuations, can trigger Ferroptosis. Ferroptosis inducers can upregulate specific DRs that remain biochemically inactive after exposure to ferroptotic agents, potentially because these DRs associate with c-FLIP, which, in turn, can be upregulated by STAT5. Therefore, c-FLIP maintains the balance between ferroptotic and apoptotic pathways. Pyroptosis (Red square). The inflammasome complex, upon activation, leads to pyroptotic cell death, characterized by the production of IL-1β and IL-18. c-FLIP influences NOD-like receptor family pyrin domain-containing 3 (NLRP3) inflammasome assembly and activation by directly interacting with both NLRP3 and procaspases. In both monocytes and macrophages, stimulation of pattern recognition receptors (PRRs) from PAMPs and DAMPs induces the synthesis of pro-interleukin-1β (proIL-1β), proIL-18, and NLRP3, as well as c-FLIP. In this process, c-FLIP blocks caspase-8, thereby inhibiting activator proteolysis of pro-IL-1β, pro-IL-18, and of the pore-forming protein GSDMD, thereby inhibiting pyroptosis. Apoptosis (Blue square). Extrinsic apoptosis. It is triggered when cell-surface death receptors and dependence receptors (DRs) are activated by the presence or absence of extracellular stimuli. Upon activation, their intracellular domains serve as docking sites for the recruitment of the death-inducing signaling complex (DISC), which includes FADD, procaspase-8 (or procaspase-10), and various c-FLIP isoforms. Here, the stoichiometry of c-FLIP proteins precisely determines the life-or-death decision during death receptor signaling. In detail, the ratio between specific unbound c-FLIP isoforms and procaspase-8/10 governs the formation and enzymatic composition of the resulting heterodimers. The procaspase-8 (or 10)/c-FLIPL complex retains localized catalytic activity and preferentially promotes apoptosis by supporting DED-mediated procaspase-8 oligomerization. In contrast, the procaspase-8/c-FLIPS complex is catalytically inactive and acts as a dominant inhibitor of procaspase-8 activation. Intrinsic apoptosis. It is activated when perturbations of intracellular or extracellular microenvironment cause pro-apoptotic proteins (BAX/BAK) to oligomerize on the mitochondrial outer membrane, increasing its permeability and causing leakage of pro-apoptotic factors such as cytochrome C. c-FLIP has been shown to suppress the release of cytochrome c from mitochondria and might act as a negative regulator of the intrinsic apoptosis pathway
Paper: c-FLIP as a master regulator of immune homeostasis and disease mechanisms. Eliana Urbini, et al. Cell Death Dis. 2026 Dec;17(1). PMC13233873, F2
Pathway figure: C-FLIP in controlling cell death
